Organism: Homo sapiens

Complexes listed under this subunit:
- [this subunit], TNNC1 [PDB, hu.MAP3; PDB:1ozs, PDB:1mxl, PDB:2mzp, PDB:2l1r, PDB:2kgb, PDB:2krd, PDB:1lxf]
- troponin complex: TNNC2, TNNT1, TNNI1, [this subunit], TNNT3, TNNT2, TNNI2, TNNC1 [Compleat; PMID 12186860, 17194691, 18032382, 10806205, 15665378, 10850966]
- Cardiac Troponin complex: [this subunit] x2, TNNT2 x2, TNNC1 x2 [ComplexPortal, PDB; PMID 14755292, 15201162, 12665242, 12840750; PDB:1j1d, PDB:8fmo, PDB:1j1e, PDB:8fmn, PDB:8fmt, PDB:8fmq, PDB:8fmm, PDB:8fmp]

Subunit: TNNI3